Caption: Resveratrol inhibits PDE activity and induces cAMP signaling via Epac1, which activates PLCε, resulting in Ca2+ release via the Ryr2 Ca2+ channel and, ultimately, the activation of the CamKKβ-AMPK pathway. CR increases cAMP levels by increasing glucagon and catecholamine levels, which activate AC activity and cAMP production. AMPK increases mitochondrial biogenesis and function by increasing PGC-1α expression, NAD+ levels, and Sirt1 activity. An additional pathway that may contribute to resveratrol action is indicated with dotted lines.
Paper: Resveratrol Ameliorates Aging-Related Metabolic Phenotypes by Inhibiting cAMP Phosphodiesterases. Sung-Jun Park, et al. Cell. ;148(3):421-433. PMC3431801, Figure 7
Pathway figure: Resveratrol Ameliorates Aging-Related Metabolic Phenotypes by Inhibiting cAMP Phosphodiesterases
